Pathway: L-serine biosynthesis
Organism: Enterobacter sp. (strain 638)

Class: Amino-acid biosynthesis

Sub-pathway: L-serine from 3-phospho-D-glycerate
Step 2 of 3: Phosphoserine aminotransferase, gene serC (Ent638_1427), UniProt A4W8S7, EC 2.6.1.52
  O-phospho-L-serine + 2-oxoglutarate = 3-phosphooxypyruvate + L-glutamate [RHEA:14329]
  4-(phosphooxy)-L-threonine + 2-oxoglutarate = (R)-3-hydroxy-2-oxo-4-phosphooxybutanoate + L-glutamate [RHEA:16573]
  Cofactors: pyridoxal 5'-phosphate
  Location: Cytoplasm
  Evidence for the pathway: by sequence model
